EC 3.4.23.5: cathepsin D (BRENDA) (part 1 of 7)
Reaction: Specificity similar to, but narrower than, that of pepsin A. Does not cleave the Gln4-His bond in B chain of insulin
Class: Hydrolases > Acting on peptide bonds (peptidases) > Aspartic endopeptidases
Synonyms: Proteinase A, EC 3.4.4.23, PCD, CapD, cathepsin D, BmCatD, CatD, proCDrec, CTSD, Pep4p, CAD 2, cathepsin D-like proteinase, CAD 3, CAD 1, cathepsin D1, cathepsin D2, cath-D, cathD, pro-cathepsin, pro-CD, CAT-D, pro-cathepsin D, Cat D, matCTSD, proCTSD, Cath D, preproCatD, proCat, pro-CtsD, CD1

Blum, J.S.; Fiani, M.L.; Stahl, P.D. Localization of cathepsin D in endosomes: characterization and biological importance (1991), Struct. Funct. Asp. Proteinases (Dunn, Ben M. ; ed. ) Plenum Press, New York, , 281-287.
Organisms: Mus musculus, Oryctolagus cuniculus
Localisation: endosome [Mus musculus, Oryctolagus cuniculus]
Source tissue: macrophage [Mus musculus, Oryctolagus cuniculus]
Post-translational modification: proteolytic modification (synthesized as a 53000 Da precursor protein and converted to the active 46000 da protease following transport through golgi compartments) [Mus musculus, Oryctolagus cuniculus]

Pohl, J.; Zaoral, M.; Jindra, A.; Kostka, V. Purification of pepsins and cathepsin D by affinity chromatography on Sepharose 4B with an immobilized synthetic inhibitor (1984), Anal. Biochem., 139, 265-271.
Organisms: Bos taurus
Substrates and products: Glu-His-(4-nitro)Phe-Phe-Ala-Leu-NH2 + H2O -> ?; Hemoglobin + H2O -> ?
Specific activity: affinity chromatography with the immobilized synthetic inhibitor Val-D-Leu-Pro-Phe-Phe-Val-D-Leu
Source tissue: spleen

von Clausbruch, U.C.; Tschesche, H. Cathepsin D from human leukocytes. Purification by affinity chromatography and properties of the enzyme (1988), Biol. Chem. Hoppe-Seyler, 369, 683-691.
Organisms: Homo sapiens
Inhibitors (-): 1,2-epoxy-3-(4-nitrophenoxy)propane; 2-mercaptoethanol; 4-bromophenylacylbromide; ascorbic acid; CN-; Diazoacetyl-DL-norleucine methyl ester; Fe3+ (FeCl3); Hg2+ (Hg(CH3COO)2); Urea
Source tissue: leukocyte
Subunits: x * 29000, SDS-PAGE
Molecular weight: 29000 Da (x * 29000, SDS-PAGE)
Storage: -20°C, stable

Bonelli, G.; Kay, J.; Tessitore, L.; Jupp, R.A.; Isidoro, C.; Norey, C.G.; Autelli, R.; Richards, A.D.; Baccino, F.M. Purification and properties of cathepsin D from rat Yoshida ascites hepatoma AH-130 (1988), Biol. Chem. Hoppe-Seyler, 369, 323-327.
Organisms: Rattus norvegicus
Substrates and products: Lys-Pro-Ile-Glu-Phe-(4-nitro)Phe-Arg-Leu + H2O -> Lys-Pro-Ile-Glu-Phe + (4-nitro)Phe-Arg-Leu; Pro-Pro-Thr-Ile-Phe-(4-nitro)Phe-Arg-Leu + H2O -> ?
Inhibitors (-): Ascaris inhibitor; H-256 (i.e. L-Glu-L-Pro-L-Thr-L-alpha-Glu-L-Phe-PSI[CH2-NH]-L-Phe-L-Arg); H-261 (i.e. L-His-L-His-L-Pro-L-Phe-L-His-(2S,4S,5S)-5-amino-4-hydroxy-7-methyl-2-(1-methylethyl)octanoyl-L-Ile); isovaleryl-pepstatin; L-363,564; lactoyl-pepstatin
KM: 0.015 mM for Pro-Pro-Thr-Ile-Phe-(4-nitro)Phe-Arg-Leu (enzyme from liver of AH-130 hepatoma-bearing rats); 0.03 mM for Pro-Pro-Thr-Ile-Phe-(4-nitro)Phe-Arg-Leu (enzyme from normal liver); 0.04 mM for Pro-Pro-Thr-Ile-Phe-(4-nitro)Phe-Arg-Leu (enzyme from cells from AH-130 hepatoma); 0.05 mM for Lys-Pro-Ile-Glu-Phe-(4-nitro)Phe-Arg-Leu (enzyme from AH-130 hepatoma cells); 0.06 mM for Lys-Pro-Ile-Glu-Phe-(4-nitro)Phe-Arg-Leu (enzyme from normal liver); 0.07 mM for Lys-Pro-Ile-Glu-Phe-(4-nitro)Phe-Arg-Leu (enzyme from liver of AH-130 hepatoma-bearing rats)
kcat: 25 s-1 for Pro-Pro-Thr-Ile-Phe-(4-nitro)Phe-Arg-Leu (enzyme from liver of AH-130 hepatoma-bearing rats); 30 s-1 for Pro-Pro-Thr-Ile-Phe-(4-nitro)Phe-Arg-Leu (enzyme from normal liver); 40 s-1 for Lys-Pro-Ile-Glu-Phe-(4-nitro)Phe-Arg-Leu (enzyme from normal liver); 50 s-1 for Lys-Pro-Ile-Glu-Phe-(4-nitro)Phe-Arg-Leu (enzyme from liver of AH-130 hepatoma-bearing rats); 65 s-1 for Lys-Pro-Ile-Glu-Phe-(4-nitro)Phe-Arg-Leu (enzyme from AH-130 hepatoma cells); 95 s-1 for Pro-Pro-Thr-Ile-Phe-(4-nitro)Phe-Arg-Leu (enzyme from AH-130 hepatoma cells)
Source tissue: liver (from normal rats and from Yoshida-ascites hepatoma AH-130 cells); Yoshida AH-130 cell

Sakamoto, W.; Satoh, F.; Nagasawa, S.; Handa, H. Identification of T-kinin-Leu (T-kinin-containing peptide) released from T-kininogen by cathepsin D of granulomatous tissues in rats (1988), Biochem. Biophys. Res. Commun., 150, 1199-1206.
Organisms: Rattus norvegicus
Substrates and products: T-kininogen + H2O -> T-kinin-Leu + H2O

Brooks, S.; Tyler, C.R.; Carnevali, O.; Coward, K.; Sumpter, J.P. Molecular characterization of ovarian cathepsin D in the rainbow trout, Oncorhynchus mykiss (1997), Gene, 201, 45-54.
Organisms: Oncorhynchus mykiss

Goldman-Levkovitz, S.; Rimon, A.; Rimon, S. Purification properties and specificity of cathepsin D from Cyprinus carpio (1995), Comp. Biochem. Physiol. B, 112, 147-151.
Organisms: Cyprinus carpio
Substrates and products: Albumin + H2O -> ?; Hemoglobin + H2O -> ?; insulin + H2O -> ? (56% cleavage at Tyr16-Leu17, 40% at Phe25-Tyr26. The minor points of cleavage are at Leu15-Tyr16, Phe24-Phe25, Gly23-Phe24, Leu11-Val12, Ala14-Leu15 and Gln4-His5); insulin + H2O -> ? (beta-chain of oxidized insulin)
Inhibitors (-): pepstatin (0.001 mM, complete inhibition)
Source tissue: muscle
Subunits: x * 36000, SDS-PAGE
Molecular weight: 36000 Da (x * 36000, SDS-PAGE)
pH optimum: 2.7-3.7 (hemoglobin); 3 (albumin)
pH range: 2-5 (pH 2.0: about 55% of maximal activity, pH 5.0: about40% of maximal activity, with albumin as substrate); 2-4.5 (pH 2.0: about 35% of maximal activity, pH 4.5: about 45% of maximal activity, hemoglobin as substrate)
Temperature optimum: 43-55 °C
Thermal stability: 20 °C (10 min, at pH 3.5 or at pH 7.5, stable); 43 °C (10 min, stable at pH 3.5, 40% loss of activity at pH 7.5); 48.5 °C (10 min, stable at pH 3.5, 81% loss of activity at pH 7.5); 54 °C (10 min, 13% loss of activity at pH 3.5, complete loss of activity at pH 7.5); 60 °C (10 min, 35% loss of activity at pH 3.5, complete loss of activity at pH 7.5); 66 °C (10 min, complete loss of activity at pH 3.5 and at pH 7.5)

Imoto, T.; Okazaki, K.; Koga, H.; Yamada, H. Specificity of rat liver cathepsin D (1987), J. Biochem., 101, 575-580.
Organisms: Rattus norvegicus
Substrates and products: Hemoglobin + H2O -> ? (carboxymethyl-hemoglobin beta-chain); insulin + H2O -> ? (carboxylmethyl-insulin, cleavage sites); lysozyme tryptide + H2O -> ? (cleavage sites); at the P1 site the enzyme prefers hydrophobic residues except Ile and Val, that are branched at the beta-carbon. Strong and weak hydrophobicities are required at P1' and P2 sites, respectively. A lower potency for beta-turn formation is essential for the sequence around the P1 site; Myoglobin + H2O -> ? (cleavage sites)
Source tissue: liver

Simon, D.I.; Ezratty, A.M.; Loscalzo, J. The fibrin(ogen)olytic properties of cathepsin D (1994), Biochemistry, 33, 6555-6563.
Organisms: Homo sapiens
Natural substrates and products: the enzyme may have important implications in the pathophysiology and treatment of thrombotic disorders
Substrates and products: Fibrin + H2O -> ?; fibrinogen + H2O -> low molecular weight fragments of fibrinogen (cleaves the alpha-chain, the beta-chain and the gamma-chain)
KM: 0.0015 mM for fibrinogen
kcat: 0.0014 s-1 for fibrinogen
Source tissue: U-937 cell
pH optimum: 3.5 (fibrinogen)
pH range: 3.5-5 (pH 3.5: maximal activity, pH 5.0: about 50% of maximal activity, fibrinogen as substrate)
Application: medicine (the enzyme may have important implications in the pathophysiology and treatment of thrombotic disorders)

Machaiah, S.S.J.P.; Nair, P.M. Activation of protease activity in rat peritoneal macrophages in protein deficiency: characterization of cathepsin D (1996), Indian J. Exp. Biol., 34, 641-646.
Organisms: Rattus norvegicus
Natural substrates and products: the enzyme can be mainly responsible for the rapid degradation of macrophage proteins observed in protein deficient rats
Substrates and products: Hemoglobin + H2O -> ?
Source tissue: macrophage (peritoneal)
Temperature optimum: 50 °C (enzyme from normal rats); 55 °C (enzyme from protein deficient rat)

Agarwal, N.; Rich, D.H. An improved cathepsin-D substrate and assay procedure (1983), Anal. Biochem., 130, 158-165.
Organisms: Sus scrofa
Protein: pig
Substrates and products: Phe-Ala-Ala-(4-nitro)Phe-Phe-Val-Leu-4-hydroxymethylpyridine ester + H2O -> ?; Phe-Gly-Gly-(4-nitro)Phe-Phe-Val-Leu-methyl ester + H2O -> ?
KM: 0.0071 mM for Phe-Ala-Ala-(4-nitro)Phe-Phe-Val-Leu-4-hydroxymethylpyridine ester; 0.033 mM for Phe-Gly-Gly-(4-nitro)Phe-Phe-Val-Leu-methyl ester
kcat: 0.6 s-1 for Phe-Gly-Gly-(4-nitro)Phe-Phe-Val-Leu-methyl ester; 2.9 s-1 for Phe-Ala-Ala-(4-nitro)Phe-Phe-Val-Leu-4-hydroxymethylpyridine ester
Specific activity: assay procedure
Source tissue: spleen

Barth, R.; Afting, E.G. Cathepsin D from pig myometrium (1984), Biochem. J., 219, 899-904.
Organisms: Sus scrofa
Protein: pig
Substrates and products: actomyosin + H2O -> ?; Albumin + H2O -> ? (bovine serum albumin); casein + H2O -> ?; Hemoglobin + H2O -> ?
Inhibitors (-): Kallikrein; pepstatin (strong); phenylmethanesulfonyl fluoride (slight); phenylpyruvate; Soybean trypsin inhibitor; tosylphenylalanylchloromethane; Val-D-Leu-Pro-Phe-Phe-Val-D-Leu
KM: 0.0064 mM for hemoglobin
Source tissue: myometrium
Post-translational modification: side-chain modification (glycoprotein)
Subunits: one main band of 31000 Da and two minor bands of 15000 Da and 43000 Da, SDS-PAGE
Molecular weight: 35000 Da (gel filtration, equilibrium sedimentation)
pH optimum: 3-3.3 (hemoglobin)
pH stability: 3.5-6.5 (stable)
Thermal stability: 40 °C (pH 3, stable below); 50 °C (pH 6, stable up to)

Jiang, S.T.; Wang, Y.T.; Chen, C.S. Purification and characterization of a proteinase identified as cathepsin D from tilapia muscle (Tilapia nilotica X Tilapia aurea). (1991), J. Agric. Food Chem., 39, 1597-1601.
Organisms: Tilapia sp.
Protein: Tilapia nilotica * Tilapia aurea
Metals and ions: Ca2+ (activates); Cd2+ (slight activation); Mg2+ (activates); Ni2+ (activates); Zn2+ (slight activation)
Inhibitors (-): EDTA (10 mM, slight); Fe3+; Hg2+; PCMB; pepstatin
Specific activity: 0.077 µmol/min/mg
Localisation: lysosome
Source tissue: muscle
Post-translational modification: side-chain modification (glycoprotein)
Subunits: x * 55000, SDS-PAGE
Molecular weight: 55000 Da (non-dissociating PAGE)
pH optimum: 3.5
Temperature optimum: 37 °C
Thermal stability: 25-45 °C (rapid decrease of activity below 25°C and above 45°C); 45 °C (30 min, 30% loss of activity); 50 °C (30 min, 50% loss of activity); 65 °C (30 min, complete inactivation)

Mycek, M.J. Cathepsins (1970), Methods Enzymol., 9, 285-315.
Organisms: Bos taurus, Gallus gallus, Oryctolagus cuniculus
Substrates and products: Albumin + H2O -> ? (serum albumin) [Oryctolagus cuniculus]; Hemoglobin + H2O -> ? [Gallus gallus]; Hemoglobin + H2O -> ? (denatured hemoglobin) [Bos taurus, Oryctolagus cuniculus]
Inhibitors (-): 3-phenylpyruvate [Oryctolagus cuniculus]; dithioerythritol [Oryctolagus cuniculus]
Specific activity: 0.101 µmol/min/mg [Gallus gallus]
Source tissue: liver [Bos taurus, Oryctolagus cuniculus]; muscle [Gallus gallus, Oryctolagus cuniculus]; spleen [Bos taurus, Oryctolagus cuniculus]
Molecular weight: 50000-52000 Da (gel filtration) [Oryctolagus cuniculus]
pH optimum: 2.8-3 [Gallus gallus, Bos taurus]; 2.8-3 (denatured hemoglobin) [Oryctolagus cuniculus]; 4 [Gallus gallus, Bos taurus]; 4 (serum albumin) [Oryctolagus cuniculus]
pH stability: 2.5 (inactivation below) [Oryctolagus cuniculus]
Thermal stability: 60 °C [Bos taurus]; 60 °C (40 min, comlete loss of activity) [Oryctolagus cuniculus]
Storage: 4°C, pH 3-4 or at pH 8, stable for several days [Oryctolagus cuniculus]

Barrett, A.J. Cathepsin D and other carboxyl proteinases (1977), Proteinases in Mammalian Cells and Tissues (Barrett, A. J. , ed. ), 2, 209-248.
Organisms: Bos taurus, Gallus gallus, Homo sapiens, Oryctolagus cuniculus, Rattus norvegicus, Sus scrofa
Protein: pig [Sus scrofa]
Substrates and products: Hemoglobin + H2O -> ? [Gallus gallus, Homo sapiens, Rattus norvegicus, Sus scrofa, Bos taurus, Oryctolagus cuniculus]
Source tissue: adrenal gland [Bos taurus]; aorta [Bos taurus]; brain [Rattus norvegicus, Bos taurus, Oryctolagus cuniculus]; cartilage [Gallus gallus, Oryctolagus cuniculus]; dental pulp [Bos taurus]; erythrocyte [Homo sapiens]; hypophysis [Bos taurus]; kidney [Rattus norvegicus, Sus scrofa]; liver [Homo sapiens, Rattus norvegicus, Sus scrofa, Bos taurus, Oryctolagus cuniculus]; lung [Bos taurus, Oryctolagus cuniculus]; muscle [Gallus gallus, Oryctolagus cuniculus]; skin [Rattus norvegicus]; spleen [Homo sapiens, Rattus norvegicus, Sus scrofa, Bos taurus, Oryctolagus cuniculus]; thymus [Bos taurus]; thyroid gland [Homo sapiens, Sus scrofa, Bos taurus]; uterus [Bos taurus]
pH stability: 7 (unstable to freezing at or above) [Gallus gallus]

Krieger, T.J.; Hook, V.Y.H. Purification and characterization of a cathepsin D protease from bovine chromaffin granule (1992), Biochemistry, 31, 4223-4231.
Organisms: Bos taurus
Natural substrates and products: possible participation of the enzyme in cleaving some peptide precursors
Substrates and products: cleaves at paired basic residues and at hydrophobic residues; neuropeptide K + H2O -> ? (cleaved at a Lys-Arg basic residue site)
Inhibitors (-): pepstatin (pepstatin A)
Localisation: chromaffin granule
Post-translational modification: side-chain modification (glycoprotein)
Subunits: two enzyme forms exist: a single 47000 Da polypeptide and a complex of 30000 Da subunit plus a 16500 Da subunit, SDS-PAGE
Molecular weight: 45000-55000 Da (two enzyme forms exist: a single 47000 Da polypeptide and a complex of 30000 Da subunit plus a 16500 Da subunit, gel filtration)
pH optimum: 5-5.5
Stability: stable against repetitive freezing and thawing
Storage: -70°C, stable

Ishikawa, I.; Cimasoni, G. Isolation of cathepsin D from human leucocytes (1977), Biochim. Biophys. Acta, 480, 228-240.
Organisms: Homo sapiens
Substrates and products: Hemoglobin + H2O -> ?
Source tissue: leukocyte (polymorphonuclear)
Molecular weight: 42000 Da (gel filtration)
pH optimum: 3.6

Cunningham, M.; Tang, J. Purification and properties of cathepsin D from porcine spleen (1976), J. Biol. Chem., 251, 4528-4536.
Organisms: Sus scrofa
Protein: pig
Substrates and products: Hemoglobin + H2O -> ?; insulin + H2O -> ? (oxidized A chain and B chain); peptide D + H2O -> ?
Inhibitors (-): 1,2-epoxy-3-(4-nitrophenoxy)propane; Diazoacetyl-DL-norleucine methyl ester; ethanol (5%)
Source tissue: spleen
Subunits: x * 34000-35000, SDS-PAGE
pH optimum: 2.9 (0.1 M sodium acetate or formate buffer, hydrolysis of hemoglobin); 3.4 (2 pH-optima: at pH 3.4 and at pH 3.8, 0.5 M sodium acetate or formate buffer, hydrolysis of hemoglobin); 3.8 (2 pH-optima: at pH 3.4 and at pH 3.8, 0.5 M sodium acetate or formate buffer, hydrolysis of hemoglobin)
Thermal stability: 50 °C (stable up to)
Stability: stable upon freezing

Zull, J.E.; Chuang, J. Characterization of parathyroid hormone fragments produced by cathepsin D (1985), J. Biol. Chem., 260, 1608-1613.
Organisms: Bos taurus
Substrates and products: parathyroid hormone + H2O -> peptide fragments of parathyroid hormone (product: the enzyme generates to major COOH-terminal products, 35-84 and 38-84. The complemetary NH2-ternminal fragments 1-34 and 1-37 are both fully biologically active)
Source tissue: spleen

Reichelt, D.; Jacobsohn, E.; Haschen, R.J. Purification and properties of cathepsin D from human erythrocytes (1974), Biochim. Biophys. Acta, 341, 15-26.
Organisms: Homo sapiens
Substrates and products: Albumin + H2O -> ? (little action on acid-denatured albumin); casein + H2O -> ?; Hemoglobin + H2O -> ?; insulin + H2O -> ? (the B-chain is preferentially hydrolysed at Leu15-Tyr16 and Phe24-Phe25)
Inhibitors (-): dithiothreitol (10 mM, 90% inhibition); EDTA (no significantly influenced); Fe2+; Hg2+ (10 mM, 46% inhibition); L-Cys; PCMB
Source tissue: erythrocyte
Molecular weight: 55000 Da (gel filtration)
pH optimum: 2.8
Thermal stability: 25 °C (complete inactivation within 10 days)
Storage: 4°C or -17°C, stable for at least 3 weeks

Rupova, L.; Keilova, H.; Tomasek, V. Chemical characterization of cathepsin D inhibitor from potatoes (1977), Collect. Czech. Chem. Commun., 42, 2279-2286.
Organisms: Bos taurus
Substrates and products: Hemoglobin + H2O -> ?
Inhibitors (-): inhibitor isolated from potatoes
Source tissue: spleen

Shewale, J.G.; Tang, J. Amino acid sequence of porcine spleen cathepsin D (1984), Proc. Natl. Acad. Sci. USA, 81, 3703-3707.
Organisms: Sus scrofa
Protein: pig
Source tissue: spleen
Post-translational modification: side-chain modification (glycoprotein); side-chain modification (two carbohydrate units linked to Asn70 and Asn192)
Subunits: two polypeptide chains: a 97-residue light chain and a 242-residue heavy chain, the MW of the heavy chain is 36779 Da, without carbohydrate, calculated from amino acid sequence

Woessner, J.F.; Shamberger, R.J. Purification and properties of cathepsin D from bovine uterus (1971), J. Biol. Chem., 246, 1951-1960.
Organisms: Bos taurus
Substrates and products: Hemoglobin + H2O -> ? (denatured hemoglobin); insulin + H2O -> ? (B-chain, major points of cleavage: Leu15-Tyr16, Phe24-Phe25, Phe25-Tyr26. Additional points of cleavage: Phe1-Val2, Glu13-Ala14, Ala14-leu15, Tyr16-Leu17)
Inhibitors (-): (NH4)2SO4; 3-p-hydroxyphenylpyruvate; dithiothreitol; Fe3+ (FeCl3); Hg2+ (Hg(NO3)2); KCl; Pb2+ (Pb(NO3)2); Urea; Vitamin A
Source tissue: uterus
Molecular weight: 43000 Da (gel filtration)
pH optimum: 3.2 (hemoglobin); 4.2 (urea-denatured hemoglobin)
pH stability: 5-7 (maximal stability)
Thermal stability: 60 °C (pH 6.3, rapid loss of activity)
Stability: not completely stable to freezing. If freezing is followed by lyophilization, 35% loss of activity

Scarborough, P.E.; Richo, G.R.; Kay, J.; Conner, G.E.; Dunn, B.M. Comparison of kinetic properties of native and recombinant human cathepsin D (1991), Struct. Funct. Asp. Proteinases (Dunn, Ben M. ; ed. ) Plenum Press, New York, 306, 343-347.
Organisms: Homo sapiens
Substrates and products: Ala-Pro-Ala-Lys-Phe-(4-nitro)Phe-Arg-Leu + H2O -> Ala-Pro-Ala-Lys-Phe + (4-nitro)Phe-Arg-Leu; Arg-Pro-Ala-Lys-Phe-(4-nitro)Phe-Arg-Leu + H2O -> Arg-Pro-Ala-Lys-Phe + (4-nitro)Phe-Arg-Leu; Asp-Pro-Ala-Lys-Phe-(4-nitro)Phe-Arg-Leu + H2O -> Asp-Pro-Ala-Lys-Phe + (4-nitro)Phe-Arg-Leu; Leu-Pro-Ala-Lys-Phe-(4-nitro)Phe-Arg-Leu + H2O -> Leu-Pro-Ala-Lys-Phe + (4-nitro)Phe-Arg-Leu; Lys-Pro-Ala-Asp-Phe-(4-nitro)Phe-Arg-Leu + H2O -> Lys-Pro-Ala-Asp-Phe + (4-nitro)Phe-Arg-Leu; Lys-Pro-Asn-Gln-Phe-(4-nitro)Phe-Arg-Leu + H2O -> Lys-Pro-Asn-Gln-Phe + (4-nitro)Phe-Arg-Leu; Lys-Pro-Ile-Glu-Phe-(4-nitro)Phe-Arg-Leu + H2O -> Lys-Pro-Ile-Glu-Phe + (4-nitro)Phe-Arg-Leu; Lys-Pro-Thr-Val-Phe-(4-nitro)Phe-Arg-Leu + H2O -> Lys-Pro-Thr-Val-Phe + (4-nitro)Phe-Arg-Leu; Lys-Pro-Val-Ser-Tyr-(4-nitro)Phe-Arg-Leu + H2O -> Lys-Pro-Val-Ser-Tyr + (4-nitro)Phe-Arg-Leu; Ser-Pro-Ala-Lys-Phe-(4-nitro)Phe-Arg-Leu + H2O -> Ser-Pro-Ala-Lys-Phe + (4-nitro)Phe-Arg-Leu
KM: 0.036 mM for Lys-Pro-Ile-Glu-Phe-(4-nitro)Phe-Arg-Leu (human placenta); 0.04 mM for Lys-Pro-Ile-Glu-Phe-(4-nitro)Phe-Arg-Leu (human fibroblast); 0.05 mM for Lys-Pro-Ile-Glu-Phe-(4-nitro)Phe-Arg-Leu (human placenta)
Source tissue: fibroblast
Cloning: expressed in Escherichia coli

Chen, H.C.; Zall, R.R. Partial purification and characterization of cathepsin D-like and B-like acid proteases from surf clam viscera (1986), J. Food Sci., 51, 71-78.
Organisms: Homo sapiens, Spisula solidissima
Substrates and products: casein + H2O -> ? [Homo sapiens, Spisula solidissima]; Hemoglobin + H2O -> ? [Homo sapiens, Spisula solidissima]
Inhibitors (-): pepstatin [Homo sapiens, Spisula solidissima]
Molecular weight: 36700 Da (gel filtration) [Spisula solidissima]
pH optimum: 2.2 (casein) [Spisula solidissima]; 2.8 [Homo sapiens]; 2.8 (hemoglobin) [Spisula solidissima]; 5.5-6.5 (alpha-benzoyl-DL-Arg-p-nitroanilide) [Spisula solidissima]
pH range: 5-8 (pH 5: about 60% of maximal activity, pH 8.0: about 55% of maximal activity, alpha-benzoyl-DL-Arg-p-nitroanilide) [Spisula solidissima]
Temperature optimum: 44-48 °C [Spisula solidissima]
Temperature range: 32-55 °C (32°C: about 50% of maximal activity, 55°C: about 35% of maximal activity) [Spisula solidissima]
pH stability: 2.5-5 (stable) [Spisula solidissima]
Thermal stability: 37 °C (pH 3, 90 min, 13% loss of activity) [Spisula solidissima]; 57 °C (pH 3, 90 min, 94% loss of activity) [Spisula solidissima]

Gulnik, S.; Baldwin, E.T.; Trasova, N.; Erickson, J. Human liver cathepsin D. Purification, crystallization and preliminary X-ray diffraction analysis of a lysosomal enzyme (1992), J. Mol. Biol., 227, 265-270.
Organisms: Homo sapiens
Source tissue: liver

Figueiredo, A.F.S.; Takii, Y.; Tsuji, H.; Kato, K.; Inagami, T. Rat kidney renin and cathepsin D: purification and comparison of properties (1983), Biochemistry, 22, 5476-5481.
Organisms: Rattus norvegicus
Substrates and products: Hemoglobin + H2O -> ?; enzyme catalyzes angiotensin I generation
Source tissue: kidney
Subunits: monomer (1 * 45000, Cath D-II SDS-PAGE); monomer (1 * 46000, Cath D-I and Cath D-III, SDS-PAGE)
Molecular weight: 40740 Da (Cath D-I and Cath D-III, gel filtration); 42660 Da (Cath D-II, gel filtration); 45000 Da (1 * 45000, Cath D-II SDS-PAGE); 46000 Da (1 * 46000, Cath D-I and Cath D-III, SDS-PAGE)
pH optimum: 3 (2 optima: pH 3.0 and pH 4.5, hydrolysis of hemoglobin); 4.5 (2 optima: pH 3.0 and pH 4.5, hydrolysis of hemoglobin)
Storage: 4°C, pH 7, stable for at least 4 months
Purification: 3 cathepsin D components: Cath-D-I, Cath D-II, and Cath D-III

Srivastava, P.N.; Ninjoor, V. Isolation of rabbit testicular cathespin D and its role in the activation of proacrosin (1982), Biochem. Biophys. Res. Commun., 109, 63-69.
Organisms: Oryctolagus cuniculus
Natural substrates and products: acrosomal cathepsin D may initiate the proacrosin conversion into acrosin
Substrates and products: Hemoglobin + H2O -> ?; proacrosin + H2O -> acrosin + ?
Source tissue: testis
Subunits: x * 20000, SDS-PAGE
Molecular weight: 20000 Da (x * 20000, SDS-PAGE)
pH optimum: 3.8
Temperature optimum: 55 °C
Thermal stability: 70 °C (complete loss of activity in absence of substrate, 60% loss of activity in presence of substrate)

Watabe, S.; Taguchi, S.; Ikeda, T.; Takada, M.; Yago, N. Characterization of cathepsin D in porcine adrenocortical lysosomes (1982), J. Biochem., 92, 45-55.
Organisms: Sus scrofa
Protein: pig
Substrates and products: Hemoglobin + H2O -> ? (acid-denatured bovine hemoglobin)
Inhibitors (-): Hg2+ (20 mM, 50% inhibition); pepstatin; SDS
Ki: 20 mM for Hg2+
Localisation: lysosome
Source tissue: adrenal cortex
Post-translational modification: side-chain modification (glycoprotein); side-chain modification (the three subunits all contain carbohydrate)
Subunits: trimer (1 * 27400, subunit A, + 1 * 24600, subunit B, + 1 * 13800, subunit C, SDS-PAGE)
Molecular weight: 13800 Da (1 * 27400, subunit A, + 1 * 24600, subunit B, + 1 * 13800, subunit C, SDS-PAGE); 24600 Da (1 * 27400, subunit A, + 1 * 24600, subunit B, + 1 * 13800, subunit C, SDS-PAGE); 27400 Da (1 * 27400, subunit A, + 1 * 24600, subunit B, + 1 * 13800, subunit C, SDS-PAGE); 42800 Da (gel filtration)
pH optimum: 3.3 (bovine serum albumin); 3.6 (acid-denatured bovine hemoglobin)

Bieber, F.; Brachvogel, V.; Arni, R.; Fusek, M.; Metcalf, P. Crystallization and initial crystallographic results for pepstatin A inhibited bovine cathepsin D (1992), J. Mol. Biol., 227, 1265-1268.
Organisms: Bos taurus
Source tissue: liver

Turk, V.; Kregar, I.; Gubensek, F.; Lebez, D. In vitro transition of beef spleen cathepsin E into cathepsin D (1969), Enzymologia, 36, 182-186.
Organisms: Bos taurus
Source tissue: spleen
Organism: transition of purified cathepsin E into cathepsin D at -25°C

Okitani, A.; Matsumoto, T.; Kitamura, Y.; Kato, H. Purification of cathepsin D from rabbit skeletal muscle and its action towards myofibrils (1981), Biochim. Biophys. Acta, 662, 202-209.
Organisms: Oryctolagus cuniculus
Substrates and products: Hemoglobin + H2O -> ? (denatured hemoglobin); myofibrils + H2O -> ?
Inhibitors (-): pepstatin
Source tissue: muscle (skeletal)
pH optimum: 3 (myofibrils); 3.2 (hemoglobin)

Doke, S.N.; Ninjoor, V.; Nadkarni, G.B. Characterization of cathepsin D from the skeletal muscle of fresh water fish, Tilapia mossambica (1980), Agric. Biol. Chem., 44, 1521-1528.
Organisms: Tilapia sp.
Substrates and products: Hemoglobin + H2O -> ? (denatured hemoglobin)
Inhibitors (-): NaCl (10%, almost complete inactivation)
Specific activity: 0.0385 µmol/min/mg
Source tissue: muscle
Molecular weight: 40000 Da (gel filtration)
pH optimum: 2.8 (and a second optimum at pH 3.8, denatured hemoglobin); 3.8 (and a second optimum at pH 2.8, denatured hemoglobin); 5 (degradation of endogenous sarcoplasmic proteins)
Temperature optimum: 50 °C
Temperature range: 40-60 °C (40°C: about 65% of maximal activity, 60°C: about 85% of maximal activity)
Thermal stability: 50 °C (20% loss of activity after 10 min, 35% loss of activity after 60 min); 60 °C (stable in presence of substrate, 95% inactivation after 60 min, in absence of substrate)
Storage: -10°C, purified enzyme dialyzed against distilled water, 40% loss of activity after 3 months

Huang, J.S.; Huang, S.S.; Tang, J. Cathepsin D of mouse leukemia L1210 cells. Unusual intracellular localization and biochemical properties (1979), J. Biol. Chem., 254, 11405-11417.
Organisms: Sus scrofa
Protein: pig
Source tissue: spleen
Post-translational modification: side-chain modification (four attachment sites, one attachment site this in the light chain and three in the heavy chain. Each carbohydrate unit contains 2 residues of mannose and 1 residue of glucosamine)
Subunits: dimer (1 * 15000 + 1 * 35000, isoenzyme I, II, III and IV, SDS-PAGE); monomer (isoenzyme V, gel filtration)
Molecular weight: 15000 Da (1 * 15000 + 1 * 35000, isoenzyme I, II, III and IV, SDS-PAGE); 35000 Da (1 * 15000 + 1 * 35000, isoenzyme I, II, III and IV, SDS-PAGE); 50000 Da (isoenzymes I, II, III, IV, and V, gel filtration); 100000 Da (isoenzyme VI, probable precursor of isoenzyme V, gel filtration)
Purification: six isoenzymes, large scale purification

Bowers, W.E.; Beyer, C.F.; Yago, N. Cathepsin D of mouse leukemia L12010 cells. Unusual intracellular localization and biochemical properties (1977), Biochim. Biophys. Acta, 497, 272-279.
Organisms: Mus musculus
Source tissue: L-1210 cell
Molecular weight: 45000 Da (and a second molecular weight form of 95000 Da, gel filtration); 95000 Da (and a second molecular weight form of 45000 Da, gel filtration)

Woessner, J.F. Purification of cathepsin D from cartilage and uterus and its action on the protein-polysaccharide complex of cartilage (1973), J. Biol. Chem., 248, 1634-1642.
Organisms: Bos taurus, Gallus gallus, Oryctolagus cuniculus
Substrates and products: Hemoglobin + H2O -> ? [Gallus gallus, Bos taurus, Oryctolagus cuniculus]; insulin + H2O -> ? [Bos taurus]; insulin + H2O -> ? (beta-chain of oxidized insulin) [Gallus gallus, Oryctolagus cuniculus]; protein-polysaccharide complex of bovine nasal cartilage + H2O -> fragments of bovine nasal cartilage (product: fragments are larger than single chains of chondroitin sulfate) [Gallus gallus]
Inhibitors (-): 3-indolepyruvate [Gallus gallus]; 6-aminohexanoate [Gallus gallus, Oryctolagus cuniculus]; Chloroquine [Gallus gallus]; pepstatin [Bos taurus, Gallus gallus, Oryctolagus cuniculus]
Source tissue: cartilage (from ear) [Oryctolagus cuniculus]; cartilage (from limb) [Gallus gallus]; uterus [Bos taurus]
Molecular weight: 40000 Da (gel filtration) [Gallus gallus]; 43000 Da (gel filtration) [Bos taurus, Oryctolagus cuniculus]
pH optimum: 4 [Bos taurus]; 4 (protein-polysaccharide complex of bovine nasal cartilage) [Gallus gallus, Oryctolagus cuniculus]
pH range: 2.3-5 (pH 2.3: about 35% of maximal activity, pH 5.0: about 45% of maximal activity, digestion of denatured hemoglobin) [Oryctolagus cuniculus]; 2.5-5 (pH 2.5: about 95% of maximal activity, pH 5.0: about 20% of maximal activity, digestion of denatured hemoglobin) [Gallus gallus]; 3.5-4.5 (pH 3.5: about 55% of maximal activity, pH 4.5: about 60% of maximal activity) [Oryctolagus cuniculus]; 3.5-4.5 (pH 3.5: about 55% of maximal activity, pH 4.5: about 80% of maximal activity) [Bos taurus]

Fukushima, K.; Gnoh, G.H.; Shinano, S. Purification and properties of a proteolytic enzyme cathepsin D, from chicken muscle (1971), Agric. Biol. Chem., 35, 1495-1502.
Organisms: Gallus gallus
Substrates and products: casein + H2O -> ? (urea-denatured casein); Hemoglobin + H2O -> ?
Activators (+): H2O2 (slight activation)
Inhibitors (-): I-; N-bromosuccinimide (0.05 mM, 50% inhibition); potassium permanganate (0.01 mM, 50% inhibition); sodium lauryl sulfate (0.7 mM, 50% inhibition)
Ki: 0.01 mM for potassium permanganate; 0.05 mM for N-bromosuccinimide; 0.7 mM for sodium lauryl sulfate
Source tissue: muscle
Molecular weight: 36000 Da (gel filtration)
pH optimum: 3.5 (urea-denatured casein); 3.8 (hemoglobin)
Temperature optimum: 40 °C (urea-denatured casein)
Temperature range: 20-45 °C (20°C: about 25% of maximal activity, 45°C: about 60% of maximal activity)
pH stability: 3.5-11 (40°C, 30 min, stable in absence of Cu2+, remarkable loss of activity in presence of Cu2+); 4-5 (maximal stability)
Thermal stability: 40 °C (pH 3.5-11, 30 min, stable); 55 °C (pH 5.0, 30 min, 30% loss of activity)

Suzuki, A.; Okitani, A.; Fujimaki, M. Studies on proteolysis in stored muscle. Part III. Some physicochemical properties and proteolytic specificity of the rabbit muscular cathepsin D (1969), Agric. Biol. Chem., 33, 579-585.
Organisms: Oryctolagus cuniculus
Substrates and products: insulin + H2O -> ? (cleavage of Phe1-Val2, Ala14-Leu15, Leu15-Tyr16, Tyr16-Leu17); insulin + H2O -> ? (beta-chain of oxidized insulin)
Source tissue: muscle
Molecular weight: 29000-30000 Da (equilibrium sedimentation)

Suzuki, A.; Fujimaki, M. Studies on proteolysis in stored muscle. Part II. Purification and properties of a proteolytic enzyme, cathepsin D, from rabbit muscle (1968), Agric. Biol. Chem., 32, 975-982.
Organisms: Oryctolagus cuniculus
Substrates and products: Albumin + H2O -> ? (bovine serum albumin); Hemoglobin + H2O -> ? (denatured hemoglobin)
Metals and ions: Fe2+ (activates)
Inhibitors (-): L-Cys; Mn2+ (0.01 M, slight decrease in activity); Monoiodoacetic acid; Zn2+ (0.01 M, slight decrease in activity)
Source tissue: muscle (longissimus dorsi muscle)
pH optimum: 4 (denatured hemoglobin)
Temperature optimum: 40-47 °C (denatured hemoglobin)
Temperature range: 27-52 °C (27°C: about 60% of maximal activity, 52°C: about 60% of maximal activity)
pH stability: 2 (37°C, maximal stability); 3 (10 min, 50% loss of activity at 60°C, 90% loss of activity at 70°C)
Thermal stability: 60 °C (pH 3.0, 10 min, 50% loss of activity); 70 °C (pH 3.0, 10 min, 90% loss of activity)

Takahashi, T.; Tang, J. Cathepsin D from porcine and bovine spleen (1981), Methods Enzymol., 80, 564-581.
Organisms: Bos taurus, Sus scrofa
Protein: pig [Sus scrofa]
Source tissue: spleen [Sus scrofa, Bos taurus]
Post-translational modification: side-chain modification [Bos taurus]; side-chain modification (each isoenzyme contains 8 mannose and 4 glucosamine residues per mol) [Sus scrofa]
Subunits: dimer (1 * 15000 + 1 * 35000, isoenzyme I, II, III and IV, SDS-PAGE) [Sus scrofa]; dimer (1 * 12000 + 1 * 34000, the enzyme also exists as a single chain enzyme form) [Bos taurus]; monomer (isoenzyme V, gel filtration) [Sus scrofa]; monomer (1 * 46000, the enzyme also exists as a two-chain form) [Bos taurus]
Molecular weight: 12000 Da (1 * 12000 + 1 * 34000, the enzyme also exists as a single chain enzyme form) [Bos taurus]; 15000 Da (1 * 15000 + 1 * 35000, isoenzyme I, II, III and IV, SDS-PAGE) [Sus scrofa]; 34000 Da (1 * 12000 + 1 * 34000, the enzyme also exists as a single chain enzyme form) [Bos taurus]; 35000 Da (1 * 15000 + 1 * 35000, isoenzyme I, II, III and IV, SDS-PAGE) [Sus scrofa]; 46000 Da (1 * 46000, the enzyme also exists as a two-chain form) [Bos taurus]; 50000 Da (isoenzymes I, II, III, IV, and V, gel filtration) [Sus scrofa]
Purification: isoenzyme A and B [Bos taurus]